Organism: Delftia acidovorans (strain DSM 14801 / SPH-1)

Member: Bifunctional protein FolD, gene folD (Daci_3983), UniProt A9BWT7, EC 1.5.1.5, 3.5.4.9
  (6R)-5,10-methylene-5,6,7,8-tetrahydrofolate + NADP(+) = (6R)-5,10-methenyltetrahydrofolate + NADPH [RHEA:22812]
  (6R)-5,10-methenyltetrahydrofolate + H2O = (6R)-10-formyltetrahydrofolate + H(+) [RHEA:23700]
  Function: Catalyzes the oxidation of 5,10-methylenetetrahydrofolate to 5,10-methenyltetrahydrofolate and then the hydrolysis of 5,10-methenyltetrahydrofolate to 10-formyltetrahydrofolate.
  Evidence for the pathway: by sequence model

Pathway: tetrahydrofolate interconversion (one-carbon metabolism) in Delftia acidovorans (strain DSM 14801 / SPH-1).
